Salt/Drought/Osmotic signaling pathway, adapted from the Kyoto Encyclopedia of Genes and Genomes (KEGG)
Genome-wide identification and co-expression network analysis of nuclear factor-Y in barley revealed potential functions in salt stress. Bahman Panahi, et al. Physiol Mol Biol Plants. 2019 Mar;25(2):485-495. PMC6419857, F6

Salt/Drought/Osmotic signaling pathway, adapted from the Kyoto Encyclopedia of Genes and Genomes (KEGG). Co-expressed genes identified in the present study highlighted by the green box
